Transport, extracellular in Homo sapiens (part 20 of 20)
Subsystem of Recon3D flux-consistent model, a genome-scale metabolic model of Homo sapiens, version 3.01. It holds 2652 reactions and 291 genes.

- 1-Docosahexenoylglycerophosphocholine (Delta 4, 7, 10, 13, 16, 19), Sn1-Lpc (22:6) [extracellular space] → 1-Docosahexenoylglycerophosphocholine (Delta 4, 7, 10, 13, 16, 19), Sn1-Lpc (22:6) [cytosol]. Transport of 1-Docosahexenoylglycerophosphocholine (Delta 4, 7, 10, 13, 16, 19), Sn1-Lpc (22:6), Vescicular (EC 3.6.3.44, 3.6.3.1), no gene assigned. PMID 10856719. vescicular transport of phospholipids into the cell
- H2O [cytosol] + ATP [cytosol] + 2-Linoleoylglycerophosphocholine [cytosol] → H+ [cytosol] + ADP [cytosol] + Orthophosphate [cytosol] + 2-Linoleoylglycerophosphocholine [extracellular space]. Transport of 2-Linoleoylglycerophosphocholine (EC 3.6.3.44, 3.6.3.1), encoded by ABCB4 or ABCA1 or ATP8B1 or ATP8B2 or ATP10A. PMID 9070263, 11355874, 25947375.
- 2-Linoleoylglycerophosphocholine [extracellular space] → 2-Linoleoylglycerophosphocholine [cytosol]. Transport of 2-Linoleoylglycerophosphocholine, Vescicular, no gene assigned. PMID 10856719. vescicular transport of phospholipids into the cell
- H2O [cytosol] + ATP [cytosol] + 2-Oleoylglycerophosphocholine [cytosol] → H+ [cytosol] + ADP [cytosol] + Orthophosphate [cytosol] + 2-Oleoylglycerophosphocholine [extracellular space]. Transport of 2-Oleoylglycerophosphocholine (EC 3.6.3.44, 3.6.3.1), encoded by ABCB4 or ABCA1 or ATP8B1 or ATP8B2 or ATP10A. PMID 9070263, 11355874, 25947375.
- 2-Oleoylglycerophosphocholine [extracellular space] → 2-Oleoylglycerophosphocholine [cytosol]. Transport of 2-Oleoylglycerophosphocholine, Vescicular, no gene assigned. PMID 10856719. vescicular transport of phospholipids into the cell
- H2O [cytosol] + ATP [cytosol] + 2-Stearoylglycerophosphocholine [cytosol] → H+ [cytosol] + ADP [cytosol] + Orthophosphate [cytosol] + 2-Stearoylglycerophosphocholine [extracellular space]. Transport of 2-Stearoylglycerophosphocholine (EC 3.6.3.44, 3.6.3.1), encoded by ABCB4 or ABCA1 or ATP8B1 or ATP8B2 or ATP10A. PMID 9070263, 11355874, 25947375.
- 2-Stearoylglycerophosphocholine [extracellular space] → 2-Stearoylglycerophosphocholine [cytosol]. Transport of 2-Stearoylglycerophosphocholine, Vescicular, no gene assigned. PMID 10856719. vescicular transport of phospholipids into the cell
- H2O [cytosol] + ATP [cytosol] + 1-Arachidonoyl-Glycero-3-Phosphocholine [cytosol] → H+ [cytosol] + ADP [cytosol] + Orthophosphate [cytosol] + 1-Arachidonoyl-Glycero-3-Phosphocholine [extracellular space]. Transport of 1-Arachidonoyl-Glycero-3-Phosphocholine (EC 3.6.3.44, 3.6.3.1), encoded by ABCB4 or ABCA1 or ATP8B1 or ATP8B2 or ATP10A. PMID 9070263, 11355874, 25947375.
- 1-Arachidonoyl-Glycero-3-Phosphocholine [extracellular space] → 1-Arachidonoyl-Glycero-3-Phosphocholine [cytosol]. Transport of 1-Arachidonoyl-Glycero-3-Phosphocholine, Vescicular, no gene assigned. PMID 10856719. vescicular transport of phospholipids into the cell
- H2O [cytosol] + ATP [cytosol] + 1-Docosahexaenoylglycerophosphocholine [cytosol] → H+ [cytosol] + ADP [cytosol] + Orthophosphate [cytosol] + 1-Docosahexaenoylglycerophosphocholine [extracellular space]. Transport of 1-Docosahexaenoylglycerophosphocholine (EC 3.6.3.44, 3.6.3.1), encoded by ABCB4 or ABCA1 or ATP8B1 or ATP8B2 or ATP10A. PMID 9070263, 11355874, 25947375.
- 1-Docosahexaenoylglycerophosphocholine [extracellular space] → 1-Docosahexaenoylglycerophosphocholine [cytosol]. Transport of 1-Docosahexaenoylglycerophosphocholine, Vescicular, no gene assigned. PMID 10856719. vescicular transport of phospholipids into the cell
- H2O [cytosol] + ATP [cytosol] + 1-Eicosadienoylglycerophosphocholine (Delta 11,14) [cytosol] → H+ [cytosol] + ADP [cytosol] + Orthophosphate [cytosol] + 1-Eicosadienoylglycerophosphocholine (Delta 11,14) [extracellular space]. Transport of 1-Eicosadienoylglycerophosphocholine (Delta 11, 14) (EC 3.6.3.44, 3.6.3.1), encoded by ABCB4 or ABCA1 or ATP8B1 or ATP8B2 or ATP10A. PMID 9070263, 11355874, 25947375.
- 1-Eicosadienoylglycerophosphocholine (Delta 11,14) [extracellular space] → 1-Eicosadienoylglycerophosphocholine (Delta 11,14) [cytosol]. Transport of 1-Eicosadienoylglycerophosphocholine (Delta 11, 14), Vescicular, no gene assigned. PMID 10856719. vescicular transport of phospholipids into the cell
- H2O [cytosol] + ATP [cytosol] + 1-Eicosatrienoylglycerophosphocholine (Delta 11, 14, 17) [cytosol] → H+ [cytosol] + ADP [cytosol] + Orthophosphate [cytosol] + 1-Eicosatrienoylglycerophosphocholine (Delta 11, 14, 17) [extracellular space]. Transport of 1-Eicosatrienoylglycerophosphocholine (Delta 11, 14, 17) (EC 3.6.3.44, 3.6.3.1), encoded by ABCB4 or ABCA1 or ATP8B1 or ATP8B2 or ATP10A. PMID 9070263, 11355874, 25947375.
- 1-Eicosatrienoylglycerophosphocholine (Delta 11, 14, 17) [extracellular space] → 1-Eicosatrienoylglycerophosphocholine (Delta 11, 14, 17) [cytosol]. Transport of 1-Eicosatrienoylglycerophosphocholine (Delta 11, 14, 17), Vescicular, no gene assigned. PMID 10856719. vescicular transport of phospholipids into the cell
- H2O [cytosol] + ATP [cytosol] + 1-Heptadecanoylglycerophosphocholine [cytosol] → H+ [cytosol] + ADP [cytosol] + Orthophosphate [cytosol] + 1-Heptadecanoylglycerophosphocholine [extracellular space]. Transport of 1-Heptadecanoylglycerophosphocholine (EC 3.6.3.44, 3.6.3.1), encoded by ABCB4 or ABCA1 or ATP8B1 or ATP8B2 or ATP10A. PMID 9070263, 11355874, 25947375.
- 1-Heptadecanoylglycerophosphocholine [extracellular space] → 1-Heptadecanoylglycerophosphocholine [cytosol]. Transport of 1-Heptadecanoylglycerophosphocholine, Vescicular, no gene assigned. PMID 10856719. vescicular transport of phospholipids into the cell
- H2O [cytosol] + ATP [cytosol] + 1-Linoleoylglycerophosphocholine (Delta 9,12) [cytosol] → H+ [cytosol] + ADP [cytosol] + Orthophosphate [cytosol] + 1-Linoleoylglycerophosphocholine (Delta 9,12) [extracellular space]. Transport of 1-Linoleoylglycerophosphocholine (Delta 9, 12) (EC 3.6.3.44, 3.6.3.1), encoded by ABCB4 or ABCA1 or ATP8B1 or ATP8B2 or ATP10A. PMID 9070263, 11355874, 25947375.
- 1-Linoleoylglycerophosphocholine (Delta 9,12) [extracellular space] → 1-Linoleoylglycerophosphocholine (Delta 9,12) [cytosol]. Transport of 1-Linoleoylglycerophosphocholine (Delta 9, 12), Vescicular (EC 3.6.3.44, 3.6.3.1), no gene assigned. PMID 10856719. vescicular transport of phospholipids into the cell
- H2O [cytosol] + ATP [cytosol] + 1-Myristoylglycerophosphocholine [cytosol] → H+ [cytosol] + ADP [cytosol] + Orthophosphate [cytosol] + 1-Myristoylglycerophosphocholine [extracellular space]. Transport of 1-Myristoylglycerophosphocholine (EC 3.6.3.44, 3.6.3.1), encoded by ABCB4 or ABCA1 or ATP8B1 or ATP8B2 or ATP10A. PMID 9070263, 11355874, 25947375.
- 1-Myristoylglycerophosphocholine [extracellular space] → 1-Myristoylglycerophosphocholine [cytosol]. Transport of 1-Myristoylglycerophosphocholine, Vescicular, no gene assigned. PMID 10856719. vescicular transport of phospholipids into the cell
- H2O [cytosol] + ATP [cytosol] + 1-Pentadecanoylglycerophosphocholine, Sn1-Lpc (15:0) [cytosol] → H+ [cytosol] + ADP [cytosol] + Orthophosphate [cytosol] + 1-Pentadecanoylglycerophosphocholine, Sn1-Lpc (15:0) [extracellular space]. Transport of 1-Pentadecanoylglycerophosphocholine, Sn1-Lpc (15:0) (EC 3.6.3.44, 3.6.3.1), encoded by ABCB4 or ABCA1 or ATP8B1 or ATP8B2 or ATP10A. PMID 9070263, 11355874, 25947375.
- 1-Pentadecanoylglycerophosphocholine, Sn1-Lpc (15:0) [extracellular space] → 1-Pentadecanoylglycerophosphocholine, Sn1-Lpc (15:0) [cytosol]. Transport of 1-Pentadecanoylglycerophosphocholine, Sn1-Lpc (15:0), Vescicular, no gene assigned. PMID 10856719. vescicular transport of phospholipids into the cell
- H2O [cytosol] + ATP [cytosol] + 1-Octadeca-Trienoylglycerophosphocholine, Sn1-Lpc (18:3, Delta 9, 12, 15) [cytosol] → H+ [cytosol] + ADP [cytosol] + Orthophosphate [cytosol] + 1-Octadeca-Trienoylglycerophosphocholine, Sn1-Lpc (18:3, Delta 9, 12, 15) [extracellular space]. Transport of 1-Octadeca-Trienoylglycerophosphocholine, Sn1-Lpc (18:3, Delta 9, 12, 15) (EC 3.6.3.44, 3.6.3.1), encoded by ABCB4 or ABCA1 or ATP8B1 or ATP8B2 or ATP10A. PMID 9070263, 11355874, 25947375.
- 1-Octadeca-Trienoylglycerophosphocholine, Sn1-Lpc (18:3, Delta 9, 12, 15) [extracellular space] → 1-Octadeca-Trienoylglycerophosphocholine, Sn1-Lpc (18:3, Delta 9, 12, 15) [cytosol]. Transport of 1-Octadeca-Trienoylglycerophosphocholine, Sn1-Lpc (18:3, Delta 9, 12, 15), Vescicular, no gene assigned. PMID 10856719. vescicular transport of phospholipids into the cell
- H2O [cytosol] + ATP [cytosol] + 1-Octadeca-Trienoylglycerophosphocholine, Sn1-Lpc (18:3, Delta 6, 9, 12) [cytosol] → H+ [cytosol] + ADP [cytosol] + Orthophosphate [cytosol] + 1-Octadeca-Trienoylglycerophosphocholine, Sn1-Lpc (18:3, Delta 6, 9, 12) [extracellular space]. Transport of 1-Octadeca-Trienoylglycerophosphocholine, Sn1-Lpc (18:3, Delta 6, 9, 12) (EC 3.6.3.44, 3.6.3.1), encoded by ABCB4 or ABCA1 or ATP8B1 or ATP8B2 or ATP10A. PMID 9070263, 11355874, 25947375.
- 1-Octadeca-Trienoylglycerophosphocholine, Sn1-Lpc (18:3, Delta 6, 9, 12) [extracellular space] → 1-Octadeca-Trienoylglycerophosphocholine, Sn1-Lpc (18:3, Delta 6, 9, 12) [cytosol]. Transport of 1-Octadeca-Trienoylglycerophosphocholine, Sn1-Lpc (18:3, Delta 6, 9, 12), Vescicular, no gene assigned. PMID 10856719. vescicular transport of phospholipids into the cell
- H2O [cytosol] + ATP [cytosol] + 1-Nonadecanoylglycerophosphocholine, Sn1-Lpc (19:0) [cytosol] → H+ [cytosol] + ADP [cytosol] + Orthophosphate [cytosol] + 1-Nonadecanoylglycerophosphocholine, Sn1-Lpc (19:0) [extracellular space]. Transport of 1-NoNADecanoylglycerophosphocholine, Sn1-Lpc (19:0) (EC 3.6.3.44, 3.6.3.1), encoded by ABCB4 or ABCA1 or ATP8B1 or ATP8B2 or ATP10A. PMID 9070263, 11355874, 25947375.
- 1-Nonadecanoylglycerophosphocholine, Sn1-Lpc (19:0) [extracellular space] → 1-Nonadecanoylglycerophosphocholine, Sn1-Lpc (19:0) [cytosol]. Transport of 1-NoNADecanoylglycerophosphocholine, Sn1-Lpc (19:0), Vescicular (EC 3.6.3.44, 3.6.3.1), no gene assigned. PMID 10856719. vescicular transport of phospholipids into the cell
- H2O [cytosol] + ATP [cytosol] + 1-Eicosenoylglycerophosphocholine (Delta 11) ,Sn1-Lpc (20:1) [cytosol] → H+ [cytosol] + ADP [cytosol] + Orthophosphate [cytosol] + 1-Eicosenoylglycerophosphocholine (Delta 11) ,Sn1-Lpc (20:1) [extracellular space]. Transport of 1-Eicosenoylglycerophosphocholine (Delta 11) , Sn1-Lpc (20:1) (EC 3.6.3.44, 3.6.3.1), encoded by ABCB4 or ABCA1 or ATP8B1 or ATP8B2 or ATP10A. PMID 9070263, 11355874, 25947375.
- 1-Eicosenoylglycerophosphocholine (Delta 11) ,Sn1-Lpc (20:1) [extracellular space] → 1-Eicosenoylglycerophosphocholine (Delta 11) ,Sn1-Lpc (20:1) [cytosol]. Transport of 1-Eicosenoylglycerophosphocholine (Delta 11) , Sn1-Lpc (20:1), Vescicular (EC 3.6.3.44, 3.6.3.1), no gene assigned. PMID 10856719. vescicular transport of phospholipids into the cell
- H2O [cytosol] + ATP [cytosol] + 1-Dihomo-Linolenoylglycerophosphocholine (20:3, Delta 8, 11, 14), Lysopc A C20:3 [cytosol] → H+ [cytosol] + ADP [cytosol] + Orthophosphate [cytosol] + 1-Dihomo-Linolenoylglycerophosphocholine (20:3, Delta 8, 11, 14), Lysopc A C20:3 [extracellular space]. Transport of 1-Dihomo-Linolenoylglycerophosphocholine (20:3, Delta 8, 11, 14), Lysopc A C20:3 (EC 3.6.3.44, 3.6.3.1), encoded by ABCB4 or ABCA1 or ATP8B1 or ATP8B2 or ATP10A. PMID 9070263, 11355874, 25947375.
- 1-Dihomo-Linolenoylglycerophosphocholine (20:3, Delta 8, 11, 14), Lysopc A C20:3 [extracellular space] → 1-Dihomo-Linolenoylglycerophosphocholine (20:3, Delta 8, 11, 14), Lysopc A C20:3 [cytosol]. Transport of 1-Dihomo-Linolenoylglycerophosphocholine (20:3, Delta 8, 11, 14), Lysopc A C20:3, Vescicular (EC 3.6.3.44, 3.6.3.1), no gene assigned. PMID 10856719. vescicular transport of phospholipids into the cell
- H2O [cytosol] + ATP [cytosol] + 1-Eicosatetraenoylglycerophosphocholine (Delta 8, 11, 14, 17), Sn1-Lpc (20:4) [cytosol] → H+ [cytosol] + ADP [cytosol] + Orthophosphate [cytosol] + 1-Eicosatetraenoylglycerophosphocholine (Delta 8, 11, 14, 17), Sn1-Lpc (20:4) [extracellular space]. Transport of 1-Eicosatetraenoylglycerophosphocholine (Delta 8, 11, 14, 17), Sn1-Lpc (20:4) (EC 3.6.3.44, 3.6.3.1), encoded by ABCB4 or ABCA1 or ATP8B1 or ATP8B2 or ATP10A. PMID 9070263, 11355874, 25947375.
- 1-Eicosatetraenoylglycerophosphocholine (Delta 8, 11, 14, 17), Sn1-Lpc (20:4) [extracellular space] → 1-Eicosatetraenoylglycerophosphocholine (Delta 8, 11, 14, 17), Sn1-Lpc (20:4) [cytosol]. Transport of 1-Eicosatetraenoylglycerophosphocholine (Delta 8, 11, 14, 17), Sn1-Lpc (20:4), Vescicular (EC 3.6.3.44, 3.6.3.1), no gene assigned. PMID 10856719. vescicular transport of phospholipids into the cell
- H2O [cytosol] + ATP [cytosol] + 1-Eicosapentenoylglycerophosphocholine (Delta 5, 8, 11, 14, 17), Sn1-Lpc (20:5) [cytosol] → H+ [cytosol] + ADP [cytosol] + Orthophosphate [cytosol] + 1-Eicosapentenoylglycerophosphocholine (Delta 5, 8, 11, 14, 17), Sn1-Lpc (20:5) [extracellular space]. Transport of 1-Eicosapentenoylglycerophosphocholine (Delta 5, 8, 11, 14, 17), Sn1-Lpc (20:5) (EC 3.6.3.44, 3.6.3.1), encoded by ABCB4 or ABCA1 or ATP8B1 or ATP8B2 or ATP10A. PMID 9070263, 11355874, 25947375.
- 1-Eicosapentenoylglycerophosphocholine (Delta 5, 8, 11, 14, 17), Sn1-Lpc (20:5) [extracellular space] → 1-Eicosapentenoylglycerophosphocholine (Delta 5, 8, 11, 14, 17), Sn1-Lpc (20:5) [cytosol]. Transport of 1-Eicosapentenoylglycerophosphocholine (Delta 5, 8, 11, 14, 17), Sn1-Lpc (20:5), Vescicular (EC 3.6.3.44, 3.6.3.1), no gene assigned. PMID 10856719. vescicular transport of phospholipids into the cell
- H2O [cytosol] + ATP [cytosol] + 1-Docosatetraenoylglycerophosphocholine (Delta 7, 10, 13, 16), Sn1-Lpc (22:4) [cytosol] → H+ [cytosol] + ADP [cytosol] + Orthophosphate [cytosol] + 1-Docosatetraenoylglycerophosphocholine (Delta 7, 10, 13, 16), Sn1-Lpc (22:4) [extracellular space]. Transport of 1-Docosatetraenoylglycerophosphocholine (Delta 7, 10, 13, 16), Sn1-Lpc (22:4) (EC 3.6.3.44, 3.6.3.1), encoded by ABCB4 or ABCA1 or ATP8B1 or ATP8B2 or ATP10A. PMID 9070263, 11355874, 25947375.
- 1-Docosatetraenoylglycerophosphocholine (Delta 7, 10, 13, 16), Sn1-Lpc (22:4) [extracellular space] → 1-Docosatetraenoylglycerophosphocholine (Delta 7, 10, 13, 16), Sn1-Lpc (22:4) [cytosol]. Transport of 1-Docosatetraenoylglycerophosphocholine (Delta 7, 10, 13, 16), Sn1-Lpc (22:4), Vescicular (EC 3.6.3.44, 3.6.3.1), no gene assigned. PMID 10856719. vescicular transport of phospholipids into the cell
- H2O [cytosol] + ATP [cytosol] + 1-Docosapentenoylglycerophosphocholine (Delta 7, 10, 13, 16, 19), Sn1-Lpc (22:5)-W3 [cytosol] → H+ [cytosol] + ADP [cytosol] + Orthophosphate [cytosol] + 1-Docosapentenoylglycerophosphocholine (Delta 7, 10, 13, 16, 19), Sn1-Lpc (22:5)-W3 [extracellular space]. Transport of 1-Docosapentenoylglycerophosphocholine (Delta 7, 10, 13, 16, 19), Sn1-Lpc (22:5)-W3 (EC 3.6.3.44, 3.6.3.1), encoded by ABCB4 or ABCA1 or ATP8B1 or ATP8B2 or ATP10A. PMID 9070263, 11355874, 25947375.
- 1-Docosapentenoylglycerophosphocholine (Delta 7, 10, 13, 16, 19), Sn1-Lpc (22:5)-W3 [extracellular space] → 1-Docosapentenoylglycerophosphocholine (Delta 7, 10, 13, 16, 19), Sn1-Lpc (22:5)-W3 [cytosol]. Transport of 1-Docosapentenoylglycerophosphocholine (Delta 7, 10, 13, 16, 19), Sn1-Lpc (22:5)-W3, Vescicular (EC 3.6.3.44, 3.6.3.1), no gene assigned. PMID 10856719. vescicular transport of phospholipids into the cell
- H2O [cytosol] + ATP [cytosol] + 1-Docosapentenoylglycerophosphocholine (Delta 4, 7, 10, 13, 16), Sn1-Lpc (22:5)-W6 [cytosol] → H+ [cytosol] + ADP [cytosol] + Orthophosphate [cytosol] + 1-Docosapentenoylglycerophosphocholine (Delta 4, 7, 10, 13, 16), Sn1-Lpc (22:5)-W6 [extracellular space]. Transport of 1-Docosapentenoylglycerophosphocholine (Delta 4, 7, 10, 13, 16), Sn1-Lpc (22:5)-W6 (EC 3.6.3.44, 3.6.3.1), encoded by ABCB4 or ABCA1 or ATP8B1 or ATP8B2 or ATP10A. PMID 9070263, 11355874, 25947375.
- 1-Docosapentenoylglycerophosphocholine (Delta 4, 7, 10, 13, 16), Sn1-Lpc (22:5)-W6 [extracellular space] → 1-Docosapentenoylglycerophosphocholine (Delta 4, 7, 10, 13, 16), Sn1-Lpc (22:5)-W6 [cytosol]. Transport of 1-Docosapentenoylglycerophosphocholine (Delta 4, 7, 10, 13, 16), Sn1-Lpc (22:5)-W6, Vescicular (EC 3.6.3.44, 3.6.3.1), no gene assigned. PMID 10856719. vescicular transport of phospholipids into the cell
- H2O [cytosol] + ATP [cytosol] + 1-Lignocericylglycerophosphocholine (24:0), Lysopc A C24 [cytosol] → H+ [cytosol] + ADP [cytosol] + Orthophosphate [cytosol] + 1-Lignocericylglycerophosphocholine (24:0), Lysopc A C24 [extracellular space]. Transport of 1-Lignocericylglycerophosphocholine (24:0), Lysopc A C24 (EC 3.6.3.44, 3.6.3.1), encoded by ABCB4 or ABCA1 or ATP8B1 or ATP8B2 or ATP10A. PMID 9070263, 11355874, 25947375.
- 1-Lignocericylglycerophosphocholine (24:0), Lysopc A C24 [extracellular space] → 1-Lignocericylglycerophosphocholine (24:0), Lysopc A C24 [cytosol]. Transport of 1-Lignocericylglycerophosphocholine (24:0), Lysopc A C24, Vescicular (EC 3.6.3.44, 3.6.3.1), no gene assigned. PMID 10856719. vescicular transport of phospholipids into the cell
- H2O [cytosol] + ATP [cytosol] + 1-Oleoylglycerophosphocholine (Delta 9) [cytosol] → H+ [cytosol] + ADP [cytosol] + Orthophosphate [cytosol] + 1-Oleoylglycerophosphocholine (Delta 9) [extracellular space]. Transport of 1-Oleoylglycerophosphocholine (Delta 9) (EC 3.6.3.44, 3.6.3.1), encoded by ABCB4 or ABCA1 or ATP8B1 or ATP8B2 or ATP10A. PMID 9070263, 11355874, 25947375.
- 1-Oleoylglycerophosphocholine (Delta 9) [extracellular space] → 1-Oleoylglycerophosphocholine (Delta 9) [cytosol]. Transport of 1-Oleoylglycerophosphocholine (Delta 9), Vescicular (EC 3.6.3.44, 3.6.3.1), no gene assigned. PMID 10856719. vescicular transport of phospholipids into the cell
- H2O [cytosol] + ATP [cytosol] + 1-Palmitoleoylglycerophosphocholine (Delta 9) [cytosol] → H+ [cytosol] + ADP [cytosol] + Orthophosphate [cytosol] + 1-Palmitoleoylglycerophosphocholine (Delta 9) [extracellular space]. Transport of 1-Palmitoleoylglycerophosphocholine (Delta 9) (EC 3.6.3.44, 3.6.3.1), encoded by ABCB4 or ABCA1 or ATP8B1 or ATP8B2 or ATP10A. PMID 9070263, 11355874, 25947375.
- 1-Palmitoleoylglycerophosphocholine (Delta 9) [extracellular space] → 1-Palmitoleoylglycerophosphocholine (Delta 9) [cytosol]. Transport of 1-Palmitoleoylglycerophosphocholine (Delta 9), Vescicular (EC 3.6.3.44, 3.6.3.1), no gene assigned. PMID 10856719. vescicular transport of phospholipids into the cell
- H2O [cytosol] + ATP [cytosol] + 1-Stearoylglycerophosphocholine [cytosol] → H+ [cytosol] + ADP [cytosol] + Orthophosphate [cytosol] + 1-Stearoylglycerophosphocholine [extracellular space]. Transport of 1-Stearoylglycerophosphocholine (EC 3.6.3.44, 3.6.3.1), encoded by ABCB4 or ABCA1 or ATP8B1 or ATP8B2 or ATP10A. PMID 9070263, 11355874, 25947375.
- 1-Stearoylglycerophosphocholine [extracellular space] → 1-Stearoylglycerophosphocholine [cytosol]. Transport of 1-Stearoylglycerophosphocholine, Vescicular (EC 3.6.3.44, 3.6.3.1), no gene assigned. PMID 10856719. vescicular transport of phospholipids into the cell
- H2O [cytosol] + ATP [cytosol] + 1-Didecanoylglycerophosphoethanolamine (C12:0 Pe) [cytosol] → H+ [cytosol] + ADP [cytosol] + Orthophosphate [cytosol] + 1-Didecanoylglycerophosphoethanolamine (C12:0 Pe) [extracellular space]. Transport of 1-Didecanoylglycerophosphoethanolamine (C12:0 Pe) (EC 3.6.3.1), encoded by ATP11A or ATP11C. PMID 25947375.
- 1-Didecanoylglycerophosphoethanolamine (C12:0 Pe) [extracellular space] → 1-Didecanoylglycerophosphoethanolamine (C12:0 Pe) [cytosol]. Transport of 1-Didecanoylglycerophosphoethanolamine (C12:0 Pe), Vescicular (EC 3.6.3.44, 3.6.3.1), no gene assigned. PMID 10856719. vescicular transport of phospholipids into the cell
- H2O [cytosol] + ATP [cytosol] + 1-Tridecanoylglycerophosphoethanolamine (C13:0 Pe) [cytosol] → H+ [cytosol] + ADP [cytosol] + Orthophosphate [cytosol] + 1-Tridecanoylglycerophosphoethanolamine (C13:0 Pe) [extracellular space]. Transport of 1-Tridecanoylglycerophosphoethanolamine (C13:0 Pe) (EC 3.6.3.1), encoded by ATP11A or ATP11C. PMID 25947375.
- 1-Tridecanoylglycerophosphoethanolamine (C13:0 Pe) [extracellular space] → 1-Tridecanoylglycerophosphoethanolamine (C13:0 Pe) [cytosol]. Transport of 1-Tridecanoylglycerophosphoethanolamine (C13:0 Pe), Vescicular (EC 3.6.3.44, 3.6.3.1), no gene assigned. PMID 10856719. vescicular transport of phospholipids into the cell
- H2O [cytosol] + ATP [cytosol] + 1-Myristoylglycerophosphoethanolamine (C14:0 Pe) [cytosol] → H+ [cytosol] + ADP [cytosol] + Orthophosphate [cytosol] + 1-Myristoylglycerophosphoethanolamine (C14:0 Pe) [extracellular space]. Transport of 1-Myristoylglycerophosphoethanolamine (C14:0 Pe) (EC 3.6.3.1), encoded by ATP11A or ATP11C. PMID 25947375.
- 1-Myristoylglycerophosphoethanolamine (C14:0 Pe) [extracellular space] → 1-Myristoylglycerophosphoethanolamine (C14:0 Pe) [cytosol]. Transport of 1-Myristoylglycerophosphoethanolamine (C14:0 Pe), Vescicular (EC 3.6.3.44, 3.6.3.1), no gene assigned. PMID 10856719. vescicular transport of phospholipids into the cell
- H2O [cytosol] + ATP [cytosol] + 1-Pentadecanoylglycerophosphoethanolamine (C15:0 Pe) [cytosol] → H+ [cytosol] + ADP [cytosol] + Orthophosphate [cytosol] + 1-Pentadecanoylglycerophosphoethanolamine (C15:0 Pe) [extracellular space]. Transport of 1-Pentadecanoylglycerophosphoethanolamine (C15:0 Pe) (EC 3.6.3.1), encoded by ATP11A or ATP11C. PMID 25947375.
- 1-Pentadecanoylglycerophosphoethanolamine (C15:0 Pe) [extracellular space] → 1-Pentadecanoylglycerophosphoethanolamine (C15:0 Pe) [cytosol]. Transport of 1-Pentadecanoylglycerophosphoethanolamine (C15:0 Pe), Vescicular (EC 3.6.3.44, 3.6.3.1), no gene assigned. PMID 10856719. vescicular transport of phospholipids into the cell
- H2O [cytosol] + ATP [cytosol] + 1-Hexadecenoylglycerophosphoethanolamine (C16:1 Pe, Delta 9) [cytosol] → H+ [cytosol] + ADP [cytosol] + Orthophosphate [cytosol] + 1-Hexadecenoylglycerophosphoethanolamine (C16:1 Pe, Delta 9) [extracellular space]. Transport of 1-Hexadecenoylglycerophosphoethanolamine (C16:1 Pe, Delta 9) (EC 3.6.3.1), encoded by ATP11A or ATP11C. PMID 25947375.
- 1-Hexadecenoylglycerophosphoethanolamine (C16:1 Pe, Delta 9) [extracellular space] → 1-Hexadecenoylglycerophosphoethanolamine (C16:1 Pe, Delta 9) [cytosol]. Transport of 1-Hexadecenoylglycerophosphoethanolamine (C16:1 Pe, Delta 9), Vescicular (EC 3.6.3.44, 3.6.3.1), no gene assigned. PMID 10856719. vescicular transport of phospholipids into the cell
- H2O [cytosol] + ATP [cytosol] + 1-Heptadecanoylglycerophosphoethanolamine (C17:0 Pe) [cytosol] → H+ [cytosol] + ADP [cytosol] + Orthophosphate [cytosol] + 1-Heptadecanoylglycerophosphoethanolamine (C17:0 Pe) [extracellular space]. Transport of 1-Heptadecanoylglycerophosphoethanolamine (C17:0 Pe) (EC 3.6.3.1), encoded by ATP11A or ATP11C. PMID 25947375.
- 1-Heptadecanoylglycerophosphoethanolamine (C17:0 Pe) [extracellular space] → 1-Heptadecanoylglycerophosphoethanolamine (C17:0 Pe) [cytosol]. Transport of 1-Heptadecanoylglycerophosphoethanolamine (C17:0 Pe), Vescicular (EC 3.6.3.44, 3.6.3.1), no gene assigned. PMID 10856719. vescicular transport of phospholipids into the cell
- H2O [cytosol] + ATP [cytosol] + 1-Eicosatrienoylglycerophosphoethanolamine (Delta 11, 14, 17), Lpe (20:3) [cytosol] → H+ [cytosol] + ADP [cytosol] + Orthophosphate [cytosol] + 1-Eicosatrienoylglycerophosphoethanolamine (Delta 11, 14, 17), Lpe (20:3) [extracellular space]. 1-Eicosatrienoylglycerophosphoethanolamine (Delta 11, 14, 17), Lpe (20:3) (EC 3.6.3.1), encoded by ATP11A or ATP11C. PMID 25947375.
- 1-Eicosatrienoylglycerophosphoethanolamine (Delta 11, 14, 17), Lpe (20:3) [extracellular space] → 1-Eicosatrienoylglycerophosphoethanolamine (Delta 11, 14, 17), Lpe (20:3) [cytosol]. 1-Eicosatrienoylglycerophosphoethanolamine (Delta 11, 14, 17), Lpe (20:3), Vescicular (EC 3.6.3.44, 3.6.3.1), no gene assigned. PMID 10856719. vescicular transport of phospholipids into the cell
- H2O [cytosol] + ATP [cytosol] + 1-Docosahexenoylglyceroethanolamine (Delta 4, 7, 10, 13, 16, 19), Lpe (22:6) [cytosol] → H+ [cytosol] + ADP [cytosol] + Orthophosphate [cytosol] + 1-Docosahexenoylglyceroethanolamine (Delta 4, 7, 10, 13, 16, 19), Lpe (22:6) [extracellular space]. Transport of 1-Docosahexenoylglyceroethanolamine (Delta 4, 7, 10, 13, 16, 19), Lpe (22:6) (EC 3.6.3.1), encoded by ATP11A or ATP11C. PMID 25947375.
- 1-Docosahexenoylglyceroethanolamine (Delta 4, 7, 10, 13, 16, 19), Lpe (22:6) [extracellular space] → 1-Docosahexenoylglyceroethanolamine (Delta 4, 7, 10, 13, 16, 19), Lpe (22:6) [cytosol]. Transport of 1-Docosahexenoylglyceroethanolamine (Delta 4, 7, 10, 13, 16, 19), Lpe (22:6), Vescicular (EC 3.6.3.44, 3.6.3.1), no gene assigned. PMID 10856719. vescicular transport of phospholipids into the cell
- H2O [cytosol] + ATP [cytosol] + 2-Linoleoylglycerophosphoethanolamine [cytosol] → H+ [cytosol] + ADP [cytosol] + Orthophosphate [cytosol] + 2-Linoleoylglycerophosphoethanolamine [extracellular space]. Transport of 2-Linoleoylglycerophosphoethanolamine (EC 3.6.3.1), encoded by ATP11A or ATP11C. PMID 25947375.
- 2-Linoleoylglycerophosphoethanolamine [extracellular space] → 2-Linoleoylglycerophosphoethanolamine [cytosol]. Transport of 2-Linoleoylglycerophosphoethanolamine, Vescicular (EC 3.6.3.44, 3.6.3.1), no gene assigned. PMID 10856719. vescicular transport of phospholipids into the cell
- H2O [cytosol] + ATP [cytosol] + 1-Arachidonoyl-Sn-Glycero-3-Phosphoethanolamine [cytosol] → H+ [cytosol] + ADP [cytosol] + Orthophosphate [cytosol] + 1-Arachidonoyl-Sn-Glycero-3-Phosphoethanolamine [extracellular space]. Transport of 1-Arachidonoyl-Sn-Glycero-3-Phosphoethanolamine (EC 3.6.3.1), encoded by ATP11A or ATP11C. PMID 25947375.
- 1-Arachidonoyl-Sn-Glycero-3-Phosphoethanolamine [extracellular space] → 1-Arachidonoyl-Sn-Glycero-3-Phosphoethanolamine [cytosol]. Transport of 1-Arachidonoyl-Sn-Glycero-3-Phosphoethanolamine, Vescicular (EC 3.6.3.44, 3.6.3.1), no gene assigned. PMID 10856719. vescicular transport of phospholipids into the cell
- H2O [cytosol] + ATP [cytosol] + 1-Dihomo-Linolenoylglycerophosphoethanolamine (20:3, Delta 8, 11, 14) [cytosol] → H+ [cytosol] + ADP [cytosol] + Orthophosphate [cytosol] + 1-Dihomo-Linolenoylglycerophosphoethanolamine (20:3, Delta 8, 11, 14) [extracellular space]. Transport of 1-Dihomo-Linolenoylglycerophosphoethanolamine (20:3, Delta 8, 11, 14) (EC 3.6.3.1), encoded by ATP11A or ATP11C. PMID 25947375.
- 1-Dihomo-Linolenoylglycerophosphoethanolamine (20:3, Delta 8, 11, 14) [extracellular space] → 1-Dihomo-Linolenoylglycerophosphoethanolamine (20:3, Delta 8, 11, 14) [cytosol]. Transport of 1-Dihomo-Linolenoylglycerophosphoethanolamine (20:3, Delta 8, 11, 14), Vescicular (EC 3.6.3.44, 3.6.3.1), no gene assigned. PMID 10856719. vescicular transport of phospholipids into the cell
- H2O [cytosol] + ATP [cytosol] + 1-Linoleoylglycerophosphoethanolamine (Delta 9,12) [cytosol] → H+ [cytosol] + ADP [cytosol] + Orthophosphate [cytosol] + 1-Linoleoylglycerophosphoethanolamine (Delta 9,12) [extracellular space]. Transport of 1-Linoleoylglycerophosphoethanolamine (Delta 9, 12) (EC 3.6.3.1), encoded by ATP11A or ATP11C. PMID 25947375.
- 1-Linoleoylglycerophosphoethanolamine (Delta 9,12) [extracellular space] → 1-Linoleoylglycerophosphoethanolamine (Delta 9,12) [cytosol]. Transport of 1-Linoleoylglycerophosphoethanolamine (Delta 9, 12), Vescicular (EC 3.6.3.44, 3.6.3.1), no gene assigned. PMID 10856719. vescicular transport of phospholipids into the cell
- H2O [cytosol] + ATP [cytosol] + 1-Palmitoylglycerophosphoethanolamine [cytosol] → H+ [cytosol] + ADP [cytosol] + Orthophosphate [cytosol] + 1-Palmitoylglycerophosphoethanolamine [extracellular space]. Transport of 1-Palmitoylglycerophosphoethanolamine (EC 3.6.3.1), encoded by ATP11A or ATP11C. PMID 25947375.
- 1-Palmitoylglycerophosphoethanolamine [extracellular space] → 1-Palmitoylglycerophosphoethanolamine [cytosol]. Transport of 1-Palmitoylglycerophosphoethanolamine, Vescicular (EC 3.6.3.1), no gene assigned. PMID 10856719. vescicular transport of phospholipids into the cell
- H2O [cytosol] + ATP [cytosol] + 1-Oleoylglycerophosphoethanolamine (Delta 9) [cytosol] → H+ [cytosol] + ADP [cytosol] + Orthophosphate [cytosol] + 1-Oleoylglycerophosphoethanolamine (Delta 9) [extracellular space]. Transport of 1-Oleoylglycerophosphoethanolamine (Delta 9) (EC 3.6.3.1), encoded by ATP11A or ATP11C. PMID 25947375.
- 1-Oleoylglycerophosphoethanolamine (Delta 9) [extracellular space] → 1-Oleoylglycerophosphoethanolamine (Delta 9) [cytosol]. Transport of 1-Oleoylglycerophosphoethanolamine (Delta 9), Vescicular (EC 3.6.3.1), no gene assigned. PMID 10856719. vescicular transport of phospholipids into the cell
- H2O [cytosol] + ATP [cytosol] + 1-Palmitoylglycerophosphocholine [cytosol] → H+ [cytosol] + ADP [cytosol] + Orthophosphate [cytosol] + 1-Palmitoylglycerophosphocholine [extracellular space]. Transport of 1-Palmitoylglycerophosphocholine (EC 3.6.3.44, 3.6.3.1), encoded by ABCB4 or ABCA1 or ATP8B1 or ATP8B2 or ATP10A. PMID 9070263, 11355874, 25947375.
- 1-Palmitoylglycerophosphocholine [extracellular space] → 1-Palmitoylglycerophosphocholine [cytosol]. Transport of 1-Palmitoylglycerophosphocholine, Vescicular (EC 3.6.3.44, 3.6.3.1), no gene assigned. PMID 10856719. vescicular transport of phospholipids into the cell
- H2O [cytosol] + ATP [cytosol] + 1-Stearoylglycerophosphoethanolamine [cytosol] → H+ [cytosol] + ADP [cytosol] + Orthophosphate [cytosol] + 1-Stearoylglycerophosphoethanolamine [extracellular space]. Transport of 1-Stearoylglycerophosphoethanolamine (EC 3.6.3.1), encoded by ATP11A or ATP11C. PMID 25947375.
- 1-Stearoylglycerophosphoethanolamine [extracellular space] → 1-Stearoylglycerophosphoethanolamine [cytosol]. Transport of 1-Stearoylglycerophosphoethanolamine, Vescicular (EC 3.6.3.1), no gene assigned. PMID 10856719. vescicular transport of phospholipids into the cell
- Methylammonium [cytosol] ⇌ Methylammonium [extracellular space]. Facilitated Diffusion via Aquaporin into Extracellular Space (EC 3.6.3.44), encoded by AQP8. PMID 15948717. AQP8 is permeable to ammonium analogues (formamide and methylammonium)
- H+ [cytosol] + Methylammonium [extracellular space] ⇌ H+ [extracellular space] + Methylammonium [cytosol]. Transport via Proton Antiport (Ammonium Transporter Rh Type C Or Type B) into Extracellular Space, encoded by RHBG or RHCG. probably same transporters as NH4+
- H2O [cytosol] + ATP [cytosol] + Coproporphyrin I [cytosol] → H+ [cytosol] + ADP [cytosol] + Orthophosphate [cytosol] + Coproporphyrin I [extracellular space]. Transport by Atb Binding Cassette Transporter ABCc2 into Extracellular Space (EC 3.6.3.44), encoded by ABCC2. PMID 19656454. evidence in hepatocytes (canalicular membrane), excretion into bile (same carrier for coproporphyrin I and III but with higher affinity for coproporphyrin I)
- Bicarbonate [cytosol] + Coproporphyrin I [extracellular space] → Bicarbonate [extracellular space] + Coproporphyrin I [cytosol]. Transport by OATP1B Carriers into Extracellular Space, encoded by SLCO1B1 or SLCO1B3. PMID 26383540. in hepatocytes, uptake only
- Coproporphyrin I [cytosol] → Coproporphyrin I [extracellular space]. Passive Diffusion into Extracellular Space, no gene assigned. PMID 5080415. evidence in hepatocytes (basolateral membrane), passive excretion into urine of the fraction that is not excreted into bile
- Bicarbonate [cytosol] + Coproporphyrin Iii [extracellular space] → Bicarbonate [extracellular space] + Coproporphyrin Iii [cytosol]. Transport by OATP1B Carriers into Extracellular Space (EC 3.6.3.44), encoded by SLCO1B1 or SLCO1B3 or SLCO2B1. PMID 26383540. evidence in hepatocytes, uptake only
- H2O [cytosol] + ATP [cytosol] + Coproporphyrin Iii [cytosol] → H+ [cytosol] + ADP [cytosol] + Orthophosphate [cytosol] + Coproporphyrin Iii [extracellular space]. Transport by Atb Binding Cassette Transporter ABCc2 into Extracellular Space, encoded by ABCC2 or ABCB6. PMID 19656454, 25573285. evidence in hepatocytes (canalicular membrane), excretion into bile (same carrier for coproporphyrin I and III but with higher affinity for coproporphyrin I). Evidence in gastric cells
- Coproporphyrin Iii [cytosol] → Coproporphyrin Iii [extracellular space]. Passive Diffusion into Extracellular Space, no gene assigned. PMID 5080415. evidence in hepatocytes (basolateral membrane), passive excretion into urine of the fraction that is not excreted into bile
- Sodium [extracellular space] + Trans-Hexadec-2-Enoyl Carnitine [extracellular space] → Sodium [cytosol] + Trans-Hexadec-2-Enoyl Carnitine [cytosol]. Uptake via Octn2 Transporter into Extracellular Space, encoded by SLC22A5 or SLC1A5. PMID 9685390, 11306651. evidenced for carnitine and acetyl carnitine. evidenced in mouse colon, for carnitine, propionylcarnitine and acetylcarnitine
- Trans-Hexadec-2-Enoyl Carnitine [cytosol] ⇌ Trans-Hexadec-2-Enoyl Carnitine [extracellular space]. Passive Diffusion into Extracellular Space, no gene assigned. PMID 26037250. possible for acylcarnitine in various tissues
- Guanidine [cytosol] ⇌ Guanidine [extracellular space]. HMR 9581, encoded by SLC22A3 or SLC22A1.
- H+ [extracellular space] + Guanidine [extracellular space] → H+ [cytosol] + Guanidine [cytosol]. HMR 9582, encoded by SLC47A1 or SLC47A2.
- Metformin [cytosol] ⇌ Metformin [extracellular space]. HMR 9583, encoded by SLC22A2 or SLC22A1.
- H+ [extracellular space] + Metformin [extracellular space] → H+ [cytosol] + Metformin [cytosol]. HMR 9584, encoded by SLC47A1 or SLC47A2.
- Sodium [extracellular space] + Serotonin [extracellular space] → Sodium [cytosol] + Serotonin [cytosol]. HMR 9612, no gene assigned.
Boundary reactions, extracellular space, both ways: 5Alpha-Cholest-7-En-3Beta-Ol.